Reaction: Pail345p hs 18 0 20 4 + ADP = Phosphatidylinositol 4,5-bisphosphate (homo sapiens, C18:0, C20:4) cytosol + ATP
Not balanced or not checked.

The same reaction in each source database:
- BiGG: ADP C10H12N5O10P2 + H+ + Pail345p hs 18 0 20 4[c] = ATP C10H12N5O13P3 + Phosphatidylinositol 4,5-bisphosphate (homo sapiens, C18:0, C20:4) cytosol

Names: PI4P5K 18 0 20 4

Source identifiers: BiGG PI4P5K_18_0_20_4
MetaNetX MNXR102777
